# The Eukaryotic 9 TMS DUF747 (DUF747) Family (TC 9.B.314)

Transporter Classification Database family. Class 9: Incompletely Characterized Transport Systems; subclass 9.B: Putative transport proteins.

The Eukaryotic 9 TMS DUF747 (DUF747) Family

This moderately sized family consists of eukaryotic proteins with about 9 TMSs in various arrangements.